One subsystem of Lesiczka2024 - Genome-scale metabolic model of Rickettsia helvetica (BioModels MODEL2404170002), a genome-scale metabolic model of Rickettsia helvetica: 8 reactions and 2 genes.
The model assigns no subsystems; reactions are grouped by the KEGG pathway of their KEGG reaction, so a group may be only a fragment of its pathway.

- D-Alanine + Pyridoxal 5'-phosphate => Pyridoxamine 5'-phosphate + Pyruvate in the cytosol. D-alanine transaminase, encoded by Ir9_Rh_00267. Rhea 28562, 28563; KEGG R01147; MetaNetX MNXR95697.
- H2O + Pyridoxamine 5'-phosphate => Phosphate + Pyridoxamine in the cytosol. Hypothetical enyme (EC 3.1.3.74), encoded by Ir9_Rh_01569. Rhea 25135, 25136; KEGG R02494; MetaNetX MNXR100763.
- ATP + Pyridoxamine => ADP + H+ + Pyridoxamine 5'-phosphate in the cytosol. Pyridoxamine kinase (EC 2.7.1.35), no gene assigned. Rhea 25104, 25105; KEGG R02493; MetaNetX MNXR103357.
- O2 + Pyridoxine 5'-phosphate => Hydrogen peroxide + Pyridoxal 5'-phosphate in the cytosol. Pyridoxine 5'-phosphate oxidase (EC 1.4.3.5), no gene assigned. Rhea 15149, 15150; KEGG R00278; MetaNetX MNXR102438.
- H2O + Pyridoxal 5'-phosphate => Phosphate + Pyridoxal in the cytosol. Pyridoxal 5-phosphate phosphatase (EC 3.1.3.74), encoded by Ir9_Rh_01569. Rhea 20533, 20534; KEGG R00173; MetaNetX MNXR103368.
- ATP + Pyridoxal => ADP + H+ + Pyridoxal 5'-phosphate in the cytosol. Pyridoxal kinase (EC 2.7.1.35), no gene assigned. Rhea 10224, 10225; KEGG R00174; MetaNetX MNXR103361.
- H2O + Pyridoxine 5'-phosphate => Phosphate + Pyridoxine in the cytosol. Pyridoxine 5-phosphate phosphatase (EC 3.1.3.74), encoded by Ir9_Rh_01569. Rhea 25112, 25113; KEGG R01911; MetaNetX MNXR102440.
- ATP + Pyridoxine => ADP + H+ + Pyridoxine 5'-phosphate in the cytosol. Pyridoxine kinase (EC 2.7.1.35), no gene assigned. Rhea 25108, 25109; KEGG R01909; MetaNetX MNXR103362.

Subsystem: Vitamin B6 metabolism